3-deoxy-D-manno-octulosonate biosynthesis in Yersinia pestis bv. Antiqua (strain Antiqua)

Class: Carbohydrate biosynthesis

Sub-pathway: 3-deoxy-D-manno-octulosonate from D-ribulose 5-phosphate
Step 2 of 3: 2-dehydro-3-deoxyphosphooctonate aldolase, gene kdsA (YPA_1405), UniProt Q1C850, EC 2.5.1.55
  D-arabinose 5-phosphate + phosphoenolpyruvate + H2O = 3-deoxy-alpha-D-manno-2-octulosonate-8-phosphate + phosphate [RHEA:14053]
  Location: Cytoplasm
  Evidence for the pathway: by sequence model
